MNXR177383: RXN-9048.c

Reaction: gossypol = 2 Hemigossypol
Not balanced or not checked.

The same reaction in each source database:
- ModelSEED rxn25326 (RXN-9048.c): 2 Hemigossypol = 2 H+ + Gossypol
